MNXR155740: Efflux of N-desisopropyl-fluvastatin into bile for excretion into faeces

Reaction: H(+) (MNXM1) [side 1] + ADP (MNXM40333) [side 1] + N-desisopropyl-fluvastatin (MNXM744688) [side 2] + phosphate (MNXM9) [side 1] = ATP (MNXM3) [side 1] + N-desisopropyl-fluvastatin (MNXM744688) [side 1] + H2O (WATER) [side 1]
Mass and charge balanced. Transport between compartments.
Compounds:
- H(+) (MNXM1; mnx:PROTON), H, charge 1, SMILES [H+]
- ADP (MNXM40333; chebi:456216), C10H12N5O10P2, charge -3, SMILES NC1=NC=NC2=C1N=CN2[C@@H]1O[C@H](COP(=O)([O-])OP(=O)([O-])[O-])[C@@H](O)[C@H]1O
- N-desisopropyl-fluvastatin (MNXM744688; biggM:desfvs), C21H19FNNaO4, charge 0, SMILES O=C(CC(O)CC(O)C=CC1=C(C2=CC=C(F)C=C2)C2=CC=CC=C2N1)O[Na]
- phosphate (MNXM9; chebi:43474), HO4P, charge -2, SMILES [H]OP(=O)([O-])[O-]
- ATP (MNXM3; chebi:30616), C10H12N5O13P3, charge -4, SMILES NC1=NC=NC2=C1N=CN2[C@@H]1O[C@H](COP(=O)([O-])OP(=O)([O-])OP(=O)([O-])[O-])[C@@H](O)[C@H]1O
- H2O (WATER; mnx:WATER), H2O, charge 0, SMILES [H]O[H]

The same reaction in each source database:
- BiGG DESFVSteb (Efflux of N-desisopropyl-fluvastatin into bile for excretion into faeces): ADP C10H12N5O10P2 [cytosol] + H+ [cytosol] + Phosphate [cytosol] + N-desisopropyl-fluvastatin [extracellular] = ATP C10H12N5O13P3 [cytosol] + H2O H2O [cytosol] + N-desisopropyl-fluvastatin [cytosol]
